Vindesine Action Pathway (SMP0000438, PW000243)

Organism: Homo sapiens
Category: Metabolite Pathway / Drug Action

Reactions and transport
1. Transport: Vindesine [Cytoplasm] => Vindesine [Extracellular Space]; transporter: Canalicular multispecific organic anion transporter 1 (ABCC2), Multidrug resistance-associated protein 1 (ABCC1), Multidrug resistance protein 1 (ABCB1)
2. Vindesine [Cytosol] + Adenosine triphosphate [Cytosol] + Water [Cytosol] => Vindesine [Extracellular Space] + Adenosine diphosphate [Cytosol] + Phosphate [Cytosol]; catalysed by Multidrug resistance-associated protein 1 (ABCC1) in Cell Membrane
3. Vindesine [Cytosol] + Adenosine triphosphate [Cytosol] + Water [Cytosol] => Vindesine [Extracellular Space] + Adenosine diphosphate [Cytosol] + Phosphate [Cytosol]; catalysed by Canalicular multispecific organic anion transporter 1 (ABCC2) in Cell Membrane
4. Vindesine [Cytosol] + Adenosine triphosphate [Cytosol] + Water [Cytosol] => Vindesine [Extracellular Space] + Adenosine diphosphate [Cytosol] + Phosphate [Cytosol]; catalysed by Canalicular multispecific organic anion transporter 2 (ABCC3) in Cell Membrane
5. Vindesine [Cytosol] + Adenosine triphosphate [Cytosol] + Water [Cytosol] => Vindesine [Extracellular Space] + Adenosine diphosphate [Cytosol] + Phosphate [Cytosol]; catalysed by Multidrug resistance-associated protein 7 (ABCC10) in Cell Membrane
6. Vindesine [Cytosol] + Adenosine triphosphate [Cytosol] + Water [Cytosol] => Vindesine [Extracellular Space] + Adenosine diphosphate [Cytosol] + Phosphate [Cytosol]; catalysed by Multidrug resistance protein 1 (ABCB1) in Cell Membrane; EC 3.6.3.44
7. Vindesine [Cytosol] + Adenosine triphosphate [Cytosol] + Water [Cytosol] => Vindesine [Extracellular Space] + Adenosine diphosphate [Cytosol] + Phosphate [Cytosol]; catalysed by RalA-binding protein 1 (RALBP1) in Cell Membrane

Regulation
Inhibition (-): Vindesine Inhibition of Tubulin; Vindesine [Cytosol]; Tubulin (TUBA1B, TUBB1) [Nucleus]
Activation (+): Vindesine Activation of Cellular Tumor Antigen p53; Vindesine [Cytosol]; Cellular tumor antigen p53 (TP53) [Cytosol]
Activation (+): Vindesine [Cytosol]; Cyclin-dependent kinase inhibitor 1 (CDKN1A) [Cytosol]; Vindesine Activation of Cyclin-dependent kinase inhibitor 1

Linked pathways
Vindesine Inhibition of Tubulin; Vindesine Activation of Cellular Tumor Antigen p53; Vindesine Activation of Cyclin-dependent kinase inhibitor 1

Proteins
Tubulin alpha-1B chain (TUBA1B, P68363); Canalicular multispecific organic anion transporter 2 (ABCC3, O15438); Tubulin beta-1 chain (TUBB1, Q9H4B7); Cyclin-dependent kinase inhibitor 1 (CDKN1A, P38936); Multidrug resistance-associated protein 1 (ABCC1, P33527); Cellular tumor antigen p53 (TP53, P04637); RalA-binding protein 1 (RALBP1, Q15311); Multidrug resistance-associated protein 7 (ABCC10, Q5T3U5); Canalicular multispecific organic anion transporter 1 (ABCC2, Q92887); Multidrug resistance protein 1 (ABCB1, P08183)

Metabolites
Adenosine diphosphate; Adenosine triphosphate; Phosphate; Vindesine; Water

Summary
Vindesine (also named Eldesine) is a semisynthetic vinca alkaloid. Vindesine are used as chemotherapy medication such as an antimitotic anticancer agent. The mechanism of vindesine is the inhibition of microtubule dynamics that would cause mitotic arrest and eventual cell death. As a microtubule destabilizing agent, vindesine stimulates mitotic spindle destruction and microtubule depolymerization at high concentrations. At lower clinically relevant concentrations, vindesine can block mitotic progression. Unlike the taxanes, which bind poorly to soluble tubulin, vindesine can bind both soluble and microtubule-associated tubulin. To be able stabilizing the kinetics of microtule, vindesine rapidly and reversibly bind to soluble tubulin which can increase the affinity of tublin by the induction of conformational changes of tubulin. Vindesine binds to β-tubulin subunits at the positive end of microtubules at a region called the _Vinca_-binding domain. Binding between vindesine and solubale tubulin decreases the rate of microtubule dynamics (lengthening and shortening) and increases the duration of attenuated state of microtubules. Therefore, the proper assembly of the mitotic spindle could be prevented; and the tension at the kinetochores of the chromosomes could be reduced. Subsequently, chromosomes can not progress to the spindle equator at the spindle poles. Progression from metaphase to anaphase is blocked and cells enter a state of mitotic arrest. The cells may then undergo one of several fates. The tetraploid cell may undergo unequal cell division producing aneuploid daughter cells. Alternatively, it may exit the cell cycle without undergoing cell division, a process termed mitotic slippage or adaptation. These cells may continue progressing through the cell cycle as tetraploid cells (Adaptation I), may exit G1 phase and undergo apoptosis or senescence (Adaption II), or may escape to G1 and undergo apoptosis during interphase (Adaptation III). Another possibility is cell death during mitotic arrest. Alternatively, mitotic catastrophe may occur and cause cell death. Vinca alkaloids are also thought to increase apoptosis by increasing concentrations of p53 (cellular tumor antigen p53) and p21 (cyclin-dependent kinase inhibitor 1) and by inhibiting Bcl-2 activity. Increasing concentrations of p53 and p21 lead to changes in protein kinase activity. Phosphorylation of Bcl-2 subsequently inhibits the formation Bcl-2-BAX heterodimers. This results in decreased anti-apoptotic activity. One way in which cells have developed resistance against the vinca alkaloids is by drug efflux. Drug efflux is mediated by a number of multidrug resistant transporters as depicted in this pathway.

References
PMID 19625502, PMID 7753834, PMID 15057285, PMID 10501907, PMID 11780052, PMID 15489334, PMID 12665801